An enzyme

Reaction
- a long-chain alcohol + 2 NAD+ + H2O = a long-chain carboxylate + 2 NADH + 2 H+

Reactions in KEGG
- 1-Hexadecanol + NAD+ <=> Hexadecanal + NADH + H+ (R02462)
- Long-chain alcohol + H2O + 2 NAD+ <=> Long-chain carboxylate + 2 NADH + 2 H+ (R01998)

Substrates
- long-chain alcohol; NAD+; H2O

Products
- long-chain carboxylate; NADH; H+

Pathways
- Fatty acid degradation (map00071)

This enzyme is long-chain-alcohol dehydrogenase.
EC 1.1.1.192
Class: Oxidoreductases > Acting on the CH-OH group of donors > With NAD+ or NADP+ as acceptor
Systematic name: long-chain-alcohol:NAD+ oxidoreductase
Also called: long-chain alcohol dehydrogenase; fatty alcohol oxidoreductase

Comment
- Hexadecanol is a good substrate.

History
- EC 1.1.1.192 created 1984

References
- Lee T. Characterization of fatty alcohol:NAD+ oxidoreductase from rat liver. J Biol Chem 254:2892-6 (1979) PMID:34610
